Relations of Homo sapiens MARF1 in Comparative Toxicogenomics Database, through Pathway Commons
Gene-to-gene relations here were derived automatically, often by joining two papers through a shared chemical. They need not mean that one gene acts on the other.

MARF1 has its expression controlled by PIK3CA [PMID 20453058].
MARF1 has its state changed by AQP7 [PMID 11972053, 32406909]; AQP9 [PMID 11972053, 19341753, 32406909]; AS3MT [PMID 28537708, 32406909]; CTSL [PMID 23968587, 32406909]; GSTO1 [PMID 16930657, 32406909]; PNP [PMID 12928150, 19248796, 32406909]; SLCO1B1 [PMID 16479312, 32406909].
MARF1 is affected by 17beta-estradiol [PMID 19167446, 31614463]; CGP 52608 [PMID 28238834]; Delta(9)-tetrahydrocannabinol [PMID 29691375]; FR900359 [PMID 37730182]; N(alpha)-methyl-L-tryptophan [PMID 31054353]; aflatoxin B1 [PMID 27153756, 30157460]; arsenite(3-) [PMID 32406909]; benzo[a]pyrene [PMID 30157460]; bisphenol A [PMID 25047013, 25181051, 29275510, 31601247]; butanal [PMID 26079696]; cadmium atom [PMID 35301059]; caffeine [PMID 35688186]; cisplatin [PMID 27594783]; copper(II) oxide [PMID 22077320]; copper(II) sulfate [PMID 19549813]; cyclosporin A [PMID 25562108, 27989131]; dicrotophos [PMID 28302478]; doxorubicin [PMID 29803840]; folic acid [PMID 21867686]; leflunomide [PMID 28988120]; methotrexate [PMID 24449571]; sodium arsenite [PMID 28595984, 34032870]; sunitinib [PMID 31533062]; urethane [PMID 28818685]; valproic acid [PMID 23179753, 25979313].
MARF1 is in a complex with G3BP1; RORA.